Pathway figure: Advantages and Disadvantages of Different Treatment Methods in Achondroplasia: A Review
Paper: Advantages and Disadvantages of Different Treatment Methods in Achondroplasia: A Review. Wiktoria Wrobel, et al. Int J Mol Sci. 2021 Jun;22(11):5573. PMC8197470, F1
Automatic matches of the figure's words to Homo sapiens gene names (unchecked): PTH, FGFR3, CNP

Caption: Current and potential treatments for achondroplasia. In the normal growth plate, FGF acts on FGFR3, causing the activation of RAS and the MAPK pathway (RAF, ERK and MEK), resulting in the inhibition of chondrocyte proliferation and differentiation and a reduction in extracellular matrix synthesis. Drugs for achondroplasia include preparations that influence the function of the FGFR3 receptor and MAPK pathways and directly act on chondrocytes. The first group includes, among others, drugs that inhibit the receptor (ASP5878, which is an inhibitor of FGFR3, and vofatamab, an anti-FGFR3 antibody), as well as drugs that reduce the concentration of FGFR3 (infigratinib, which inhibits receptor phosphorylation, or statins, potentially causing proteasomal degradation of this molecule). The drug that competes with FGFR3 for a ligand is sFGFR3, a soluble receptor that, by binding to FGF, reduces its effect on the growth plate. Drugs that inhibit the MAPK pathway are CNP analogs, which inhibits RAF-1, and meclizine, which inhibits ERK. By acting on FGFR3 or MAPK, all of these drugs consequently increase the proliferation and differentiation of chondrocytes, improving bone elongation growth. RhGH and PTH or PTHrP have a direct stimulating effect on the proliferation and differentiation of chondrocytes.
